Reconstruction of the insulin/insulin-like growth factor 1 (IGF1)-like signalling (IIS) pathway of Haemonchus contortus
Reconstruction of the insulin-like signalling pathway of Haemonchus contortus. Namitha Mohandas, et al. Parasit Vectors. 2016;9:64. PMC4741068, Fig. 2

Reconstruction of the insulin/insulin-like growth factor 1 (IGF1)-like signalling (IIS) pathway of Haemonchus contortus. Four insulin-like peptides (ILPs) are encoded in H. contortus (orange) compared with 40 in Caenorhabditis elegans. All core functional gene products (green) of the IIS pathway, except for AKT-2 and DDL-2 (grey), are encoded in H. contortus. Additional transcription factors activated downstream of the IIS pathway, such as SKN-1 and HSF-1, are also predicted in H. contortus. Phosphatidylinositol (3,4,5)-trisphosphate (PIP3) is the product of the class I phosphoinostide 3-kinases (PI 3-kinases) phosphorylation of phosphatidylinositol (4,5)-bisphosphate (PIP2); it is a phospholipid in the plasma membrane. Phosphorylation represented by P (yellow). The insulin pathway controls the transcription of various genes, and regulates key processes, including dauer formation, longevity, stress resistance and morphogenesis, as well as other pathways such as TGF-β and involving other key transcription factors

Possible Homo sapiens genes, matched automatically to the figure's text: IST1, PDK1, AKT2
